# HLA-F
Type: protein
Organism: Homo sapiens
Identifier: P30511
Protein name: HLA class I histocompatibility antigen, alpha chain F

Curated causal relations that act on it:
1. CIITA (MHC class II transactivator) increases the expression of HLA-F by transcriptional regulation (indirect).
  Evidence (PMID 11137213; Homo sapiens, B-lymphocyte): HLA-E is inducible by CIITA through the SXY regulatory module. HLA-F is inducible by NF-kappaB through the kappaB1 site of enhancer A, is responsive to IFN-gamma through the ISRE, and is inducible by CIITA
2. MYC (Myc proto-oncogene protein) represses the expression of HLA-F by transcriptional regulation (indirect).
  Evidence (PMID 8206526; Homo sapiens): In melanoma, HLA class I expression is suppressed by overexpression of the c-myc oncogene.